Organism: Homo sapiens
Source: DisGeNet, disease

Members (3):
AICDA, CD40, UNG

Category: Hyper-IgM Immunodeficiency Syndrome, Type 3